MNXR161078: Phospholipid: diacylglycerol acyltransferase (22:6(4Z,7Z,10Z,13Z,16Z,19Z)/20:5(5Z,8Z,11Z,14Z,17Z)/22:6(4Z,7Z,10Z,13Z,16Z,19Z))

Reaction: 1,2-Diacyl-sn-glycerol(22:6(4Z,7Z,10Z,13Z,16Z,19Z)/20:5(5Z,8Z,11Z,14Z,17Z)) (MNXM1091585) + Phosphatidylethanolamine(18:0/22:6(4Z,7Z,10Z,13Z,16Z,19Z)) (MNXM1093874) = Triacylglycerol (22:6(4Z,7Z,10Z,13Z,16Z,19Z)/20:5(5Z,8Z,11Z,14Z,17Z)/22:6(4Z,7Z,10Z,13Z,16Z,19Z)) (MNXM1094236) + 1-octadecanoyl-sn-glycero-3-phosphoethanolamine (MNXM722840)
Not balanced or not checked.
Compounds:
- 1,2-Diacyl-sn-glycerol(22:6(4Z,7Z,10Z,13Z,16Z,19Z)/20:5(5Z,8Z,11Z,14Z,17Z)) (MNXM1091585; biggM:12dgr226n3205n3)
- Phosphatidylethanolamine(18:0/22:6(4Z,7Z,10Z,13Z,16Z,19Z)) (MNXM1093874; biggM:pe180226n3)
- Triacylglycerol (22:6(4Z,7Z,10Z,13Z,16Z,19Z)/20:5(5Z,8Z,11Z,14Z,17Z)/22:6(4Z,7Z,10Z,13Z,16Z,19Z)) (MNXM1094236; biggM:tag226n3205n3226n3)
- 1-octadecanoyl-sn-glycero-3-phosphoethanolamine (MNXM722840; chebi:75036), C23H48NO7P, charge 0, SMILES CCCCCCCCCCCCCCCCCC(=O)OC[C@@H](O)COP(=O)([O-])OCC[NH3+]

The same reaction in each source database:
- BiGG PLDAGAT_DHA_EPA_DHA_PE_12_c (Phospholipid: diacylglycerol acyltransferase (22:6(4Z,7Z,10Z,13Z,16Z,19Z)/20:5(5Z,8Z,11Z,14Z,17Z)/22:6(4Z,7Z,10Z,13Z,16Z,19Z))): 1-Acyl-sn-glycero-3-phosphoethanolamine (n-C18:0) + Triacylglycerol (22:6(4Z,7Z,10Z,13Z,16Z,19Z)/20:5(5Z,8Z,11Z,14Z,17Z)/22:6(4Z,7Z,10Z,13Z,16Z,19Z)) = 1,2-Diacyl-sn-glycerol(22:6(4Z,7Z,10Z,13Z,16Z,19Z)/20:5(5Z,8Z,11Z,14Z,17Z)) + Phosphatidylethanolamine(18:0/22:6(4Z,7Z,10Z,13Z,16Z,19Z))
